MNXR119937: reaction in the MetaNetX namespace

Reaction: S-Ethyl ethanesulfinothioate (MNXM149029) + H2O (WATER) = 2 ethylsulfenate (MNXM17599)
Mass and charge balanced.
Compounds:
- S-Ethyl ethanesulfinothioate (MNXM149029; chebi:188908), C4H10OS2, charge 0, SMILES CCSS(=O)CC
- H2O (WATER; mnx:WATER), H2O, charge 0, SMILES [H]O[H]
- ethylsulfenate (MNXM17599; metacycM:CPD-9311), C2H6OS, charge 0, SMILES CCSO

The same reaction in each source database:
- MetaCyc RXN-16200: 2 ethylsulfenate => diethyl thiosulfinate + H2O
- ModelSEED rxn46282: 2 ethylsulfenate = H2O + diethyl thiosulfinate
